Caption: Tumor cells produce pro-angiogenic agents including VEGF, bFGF and TGF-α by the signaling pathways such as Hh pathway (19) as well as their intermediates including oncoproteins such as COX-2 and osteopontin (25, 26). These factors signal and activate endothelial cells that produce proteases such as MMPs that facilitate invasive properties of the tumor cells. Bevacizumab binds to and squelches the availability of VEGF. Cetuximab and Panitumumab inhibit the activities of VEGF receptor (). Tumor cells themselves are negatively impacted by Trastuzumab that deprives the effects of HER-2. Small molecule tyrosine kinase inhibitors such as Erlotinib, Sorafenib and Sunitinib block the activity of multiple growth factor receptors () including VEGF receptors, PDGF-receptors, RET and Raf-1. Rapamycin targets mTOR. The exact molecular targets of other agents including thalidomide and Bortezomib are not fully understood.
Paper: Recent Advances in Anti-Angiogenic Therapy of Cancer. Rajeev S. Samant, et al. Oncotarget. 2011 Mar;2(3):122-134. PMC3260813, F1
Pathway figure: Recent Advances in Anti-Angiogenic Therapy of Cancer
